MAP2K7: innate immunity interactions
Curated in InnateDB. Organism: Homo sapiens.

- Complex of 3 interactors (physical association). coimmunoprecipitation, synovial cell, synovial fibroblast, PMID 13130464
- Complex of 3 interactors (physical association). gst pull down, fibroblast, kidney cell line, PMID 10713157
- MAP2K7 interacts with MAVS (physical association). anti tag coimmunoprecipitation, epithelial cell, embryonic kidney cell line, PMID 24651600; coimmunoprecipitation, epithelial cell, embryonic kidney cell line, PMID 24651600
- MAP2K7 interacts with WDR62 (physical association). anti tag coimmunoprecipitation, epithelial cell, embryonic kidney cell line, PMID 19910486
- MAP2K7 interacts with ZAK (physical association). anti tag coimmunoprecipitation, kidney cell line, PMID 15465036; affinity chromatography technology, PMID 15465036
- MAP2K7 physically interacts with BCL10 (physical interaction). coimmunoprecipitation, T cell, T-lymphocyte cell line, PMID 17189706
- MAP2K7 physically interacts with MAP3K2 (physical interaction). gst pull down, fibroblast, kidney cell line, PMID 10713157; enzymatic study, PMID 24975362; unspecified method, PMID 12659851
- MAPK8 physically interacts with MAP2K7 (physical interaction). gst pull down, fibroblast, kidney cell line, PMID 10713157; enzymatic study, PMID 9207092; enzymatic study, PMID 16533805; unspecified method, PMID 16533805; pull down, PMID 16533805; enzymatic study, PMID 12821118; enzymatic study, PMID 24975362; unspecified method, PMID 12659851
- MAPK8IP2 physically interacts with MAP2K7 (physical interaction). gst pull down, PMID 10756100; pull down, PMID 10756100; pull down, PMID 10490659
- Phosphorylation of MAP2K7 by ZAK (phosphorylation; ZAK as enzyme, MAP2K7 as enzyme target). in-gel kinase assay, fibroblast, kidney cell line, PMID 11836244
- Phosphorylation of MAPK8 by MAP2K7 (phosphorylation; MAP2K7 as enzyme, MAPK8 as enzyme target). protein kinase assay, PMID 12821118